biotin biosynthesis I

Source: MetaCyc pathway diagram

Identifier: BIOTIN-BIOSYNTHESIS-PWY

Processes:
1. SAM + a malonyl-[acp] => SAH + a malonyl-[acp] methyl ester
   catalysed by: BioC
2. a malonyl-[acp] + H+ + a malonyl-[acp] methyl ester => acyl-carrier protein + a 3-oxoglutaryl-[acp] methyl ester + CO2
3. a 3-oxoglutaryl-[acp] methyl ester + NADPH + H+ => a (3R)-3-hydroxyglutaryl-[acp] methyl ester + NADP+
4. a (3R)-3-hydroxyglutaryl-[acp] methyl ester => an enoylglutaryl-[acp] methyl ester + H2O
   catalysed by: FabZ
5. NADH + an enoylglutaryl-[acp] methyl ester + H+ => a glutaryl-[acp] methyl ester + NAD+
   catalysed by: FabI
6. a glutaryl-[acp] methyl ester + a malonyl-[acp] + H+ => acyl-carrier protein + a 3-oxopimeloyl-[acp] methyl ester + CO2
   catalysed by: KASI
7. a 3-oxopimeloyl-[acp] methyl ester + NADPH + H+ => NADP+ + a (3R)-3-hydroxypimeloyl-[acp] methyl ester
8. a (3R)-3-hydroxypimeloyl-[acp] methyl ester => H2O + an enoylpimeloyl-[acp] methyl ester
   catalysed by: FabZ
9. H+ + NADH + an enoylpimeloyl-[acp] methyl ester => a pimeloyl-[acp] methyl ester + NAD+
   catalysed by: FabI
10. a pimeloyl-[acp] methyl ester + H2O => H+ + MeOH + a pimeloyl-[acp]
   catalysed by: BioK; BioV; BioJ; BioG; BioH
11. a pimeloyl-[acp] + ala + H+ => CO2 + acyl-carrier protein + 8-amino-7-oxononanoate
   catalysed by: BioF
12. SAM + 8-amino-7-oxononanoate => S-adenosyl-4-methylthio-2-oxobutanoate + 7,8-diaminopelargonate
   catalysed by: BioA (needs or is activated by PLP) (inhibited by S-adenosyl-L-(2 hydroxyl-4-methylthio)butanoate, adenine, amiclenomycin, 8-amino-7-oxononanoate, S-adenosyl-L-ethionine, adenosine, 8-keto-7-aminoperlagonate); BioA
13. CO2 + 7,8-diaminopelargonate + ATP => dethiobiotin + phosphate + ADP + 3 H+
   catalysed by: BioD (needs or is activated by Mg2+) (inhibited by ADP); BioD
14. a sulfurated [sulfur carrier] + 2 SAM + 2 a reduced [2Fe-2S] ferredoxin + dethiobiotin => 2 met + 2 5'-deoxyadenosine + biotin + 2 an oxidized [2Fe-2S] ferredoxin + an unsulfurated [sulfur carrier]
   catalysed by: BioB; BioB (needs or is activated by a [4Fe-4S] iron-sulfur cluster, a [2Fe-2S] iron-sulfur cluster) (inhibited by 5'-deoxyadenosine, SAH, sinefungin, met); biotin synthase (inhibited by acidomycin [mitochondrial membrane part])
